Organism: Homo sapiens
Assembly: Heterodimer

Components:
1. BCL2L11 (Bcl-2-like protein 11, UniProt O43521), 1 copy
2. BCL2L1 (Bcl-2-like protein 1, UniProt Q07817-1), 1 copy

PDB structures: 3FDL, 3io8
Evidence: physical interaction evidence used in manual assertion (ECO:0000353); intact:EBI-701297
References: PMID 14634621, PMID 25618543

Complex: BIM:BCL-XL complex
Complex Portal accession: CPX-1985
Also called: BIM:BCL-XL; BIM:BCLXL; BCL-XL:BIM; BCLXL:BIM

BH3 domain-containing BIM interacts with and inhibits anti-apoptotic BCL-XL.

Gene Ontology: positive regulation of apoptotic process (GO:0043065); BIM-BCL-xl complex (GO:0097140)